Organism: Homo sapiens

Complexes listed under this subunit:
1. [this subunit] x2 [PDB; PDB:3dy6, PDB:5u3r, PDB:5u45, PDB:7vwf, PDB:7vwe, PDB:5u3u, PDB:3et2, PDB:8hul]

Subunit: PPARD